MNXR156048: Enoyl-CoA hydratase (10:2(2E,6Z))

Reaction: 3-hydroxy-(6Z)-decenoyl-CoA = (2E,6Z)-decadienoyl-CoA + H2O
Not balanced or not checked.

The same reaction in each source database:
- BiGG ECH102_2E6Z_m (Enoyl-CoA hydratase (10:2(2E,6Z))): 3-hydroxy-(6Z)-decenoyl-CoA = H2O H2O + (2E,6Z)-decadienoyl-CoA
